Urea cycle in Staphylococcus aureus (strain MRSA252)

Class: Nitrogen metabolism

Sub-pathway: L-ornithine and urea from L-arginine
Step 1 of 1: Arginase, gene arg (SAR2255), UniProt Q6GER3, EC 3.5.3.1
  L-arginine + H2O = urea + L-ornithine [RHEA:20569]
  Cofactors: Mn(2+)
  Regulation: Allosterically activated by L-arginine.
  Function: Catalyzes the hydrolysis of L-arginine into urea and L-ornithine.
  Evidence for the pathway: by similarity
